Compound: FPL64176
KEGG compound C13759
Also called: Methyl-2,5-dimethyl-4-(2-(phenylmethyl)benzoyl)-1H-pyrrole-3-carboxylate

[Properties]
  Formula: C22H21NO3
  Exact mass: 347.1521
  Mol weight: 347.407

[Cross-references]
  CAS: 120934-96-5
  PubChem: 586345
  ChEBI: 249982
  NIKKAJI: J445.198H
